# hsa-miR-652-5p

Organism: Homo sapiens
Source: miRTarBase
Content: experimentally tested microRNA to target interactions; genes are those of the organism named

Repressed targets with strong evidence (1):
- HOXA9 (homeobox A9): Luciferase reporter assay, Western blotting, qRT-PCR; PMID 31740654

Weak evidence from HITS-CLIP, PMID 19536157 (3):
EFR3B, NUDT16, SIGLEC9

Weak evidence from HITS-CLIP, PMID 23313552 (3):
- MRPL12 (mitochondrial ribosomal protein L12)
- MTMR12 (myotubularin related protein 12)
- ARSB (arylsulfatase B)

Weak evidence from HITS-CLIP, PMID 23824327 (9):
ATF7IP EXOSC6 GARIN1A HPS4 PTEN PTK6 SDC1 SLC1A1 USF3

Weak evidence from HITS-CLIP, PMID 27418678 (2):
- ASB16 (ankyrin repeat and SOCS box containing 16)
- TMPPE (transmembrane protein with metallophosphoesterase domain)

Weak evidence from HITS-CLIP, PMID 28735896 (2):
- ZBTB34 (zinc finger and BTB domain containing 34)
- HSF2 (heat shock transcription factor 2)

Weak evidence from PAR-CLIP, PMID 20371350 (1):
CADM1

Weak evidence from PAR-CLIP, PMID 21572407 (4):
HNRNPA0, LUZP2, PLEKHA3, PPP6R3

Weak evidence from PAR-CLIP, PMID 22012620 (3):
- TSLP (thymic stromal lymphopoietin)
- TANGO2 (transport and golgi organization 2 homolog)
- BCL2L15 (BCL2 like 15)

Weak evidence from PAR-CLIP, PMID 22100165 (1):
- HDX (highly divergent homeobox)

Weak evidence from PAR-CLIP, PMID 22291592 (2):
GRK6 PDE4C

Weak evidence from PAR-CLIP, PMID 23446348 (4):
RBM23, NRBF2, LINC02872, MTRNR2L6

Weak evidence from PAR-CLIP, PMID 23592263 (1):
PPP1R15B

Weak evidence from PAR-CLIP, PMID 24398324 (2):
MTRNR2L10, RBM12B

Weak evidence from PAR-CLIP, PMID 26701625 (2):
H2AX, ITGB8

Weak evidence from PAR-CLIP, PMID 27292025 (3):
GDPGP1, HIVEP3, ZNF660
